Pathway figure: Fat side of Prostate Cancer
Paper: The fat side of Prostate Cancer. Giorgia Zadra, et al. Biochim Biophys Acta. ;1831(10):1518-1532. PMC3766375, Figure 3
Text mining of the figure suggests these Homo sapiens genes: HMGCR, ACLY, MTOR, FASN, MYC, LDHA, IDH1, MAL, PTEN

Caption: PCa cancer cells show high rates of de novo lipid synthesis and the enzymes belonging to the pathway are regulated by oncogenic signals. Growth factor-activated PI3K-Akt or hypoxia-induced HIF stimulates glucose uptake and hexokinases to promote glycolysis, providing more synthetic precursors for FA synthesis. Akt also activates the lipogenic enzyme activity and expression through direct phosphorylation or SREBP-mediated transcription of lipogenic genes. Activation of E2F following loss of the retinoblastoma (Rb) protein increases expression of SREBPs and their target genes. The tumor suppressor p53 plays a role in glucose uptake, pentose phosphate pathway, transcription of lipogenic genes, and anaplerosis of citrate. Mutant p53 (p53mut) also increases the expression of genes within the cholesterol biosynthesis (mevalonate). The tumor suppressor LKB1-AMPK axis, activated in response to low cellular energy levels, inhibits de novo lipogenesis through direct inhibition of ACC and SREBP-1. Myc promotes citrate anaplerosis through increasing glutamine transporters and glutaminase 2 expression. The activity and expression of lipogenic enzyme, ACLY, ACC, and FASN are also regulated at multiple levels through mTORC1 and mitogen-activated protein kinases (MAPKs). IDH1, isocitrate dehydrogenase 1; pRB, retinoblastoma 1; Glut, Glucose transporter; FBP, Fructose-1,6-bisphosphate; PEP, phosphoenolpyruvate; HK, Hexokinase; G6PDH, Glucose-6-phosphate dehydrogenase; PFK, Phospho-fructokinase; PKM2, Tumor-specific pyruvate kinase M2; LDHA, Lactate dehydrogenase A; HIF, Hypoxia-inducible factor; AMPK, AMP-activated protein kinase; PI3K, Phosphatidylinositol 3-kinase; MAPK, Mitogen activated protein kinase; mTOR, Mammalian target of rapamycin; E2F, DNA-binding transcription factor; SREBP-1, Sterol-regulatory element-binding protein-1; TCA cycle, tricarboxylic acid cycle; OAA, Oxaloacetate; Mal, Malate; ME, Malic enzyme; αKG, α-ketoglutarate; ACLY, ATP citrate lyase; ACC, Acetyl-CoA carboxylase; FASN, Fatty acid synthase; HMGCR, HMG-CoA reductase; NADPH, Nicotinamide adenine dinucleotide phosphate; Glt, glutamate.
